HLA-DRB1
Organism: Homo sapiens

Complexes listed under this subunit:
- Class II MHC: P01912, HLA-DOA [SIGNOR]
- Class II MHC: P01912, HLA-DMA [SIGNOR]
- Class II MHC: HLA-DQA2, P01912 [SIGNOR]
- Class II MHC: HLA-DQA1, P01912 [SIGNOR]
- Class II MHC: P01912, HLA-DPA1 [SIGNOR]
- Class II MHC: HLA-DRB1, HLA-DOA [SIGNOR]
- Class II MHC: HLA-DRB1, HLA-DMA [SIGNOR]
- Class II MHC: HLA-DQA2, HLA-DRB1 [SIGNOR]
- Class II MHC: HLA-DQA1, HLA-DRB1 [SIGNOR]
- Class II MHC: HLA-DRB1, HLA-DPA1 [SIGNOR]